Text mining of the figure suggests these Homo sapiens genes: RAD50, MRE11, RAD51, BRCA1, PALB2, BRCA2

Caption: DSBs in S and G2 phases of the cell cycle, collapsed replication forks, and daughter-strand gaps all require HR for their repair. The effect of mild hyperthermia does not affect the ability of first responders, such as recruiting the Mre11 complex at DSB or RP-A binding to single-strand DNA. However, the recruitment of BRCA2 and RAD51 is affected, suggesting that somewhere in the HR pathway, there is susceptibility to heat-induced protein degradation. Although Krawczyk et al. () suggest that the target is BRCA2, it could be at multiple points along the BRCA2 pathway of HR, including BRCA1 and PALB2. In the absence of the key RP-A-to-RAD51 mediator, BRCA2, there is failure to carry out HR as observed by reduced RAD51 foci and reduced sister chromatid exchanges.
Paper: Homologous recombination research is heating up and ready for therapy. Simon N. Powell, et al. Proc Natl Acad Sci U S A. 2011 Jun 14;108(24):9731-9732. PMC3116400, Fig. 1
Pathway figure: DSBs in S and G2 phases of the cell cycle, collapsed replication forks, and daughter-strand gaps all require HR for their repair
